N-Acetylaralkylamine (cpd01922) in ModelSEED biochemistry

formula C2H4NOR, charge 0, mass 59.0; SMILES *NC(C)=O

Synonyms: N-Acetylarylalkylamine; N-acetyl aralkylamine; N-acetyl aralkylamines; N-acetyl arylalkylamines; N-acetylarylalkylamines; N-arylacetamide; an N-acetylarylalkylamine; an N-acetylarylamine

KEGG C02998; ChEBI 13790, 18096

Formed in:
- Acetyl-CoA + Aralkylamine <=> CoA + H+ + N-Acetylaralkylamine (rxn49080)
Consumed in:
- H2O + N-Acetylaralkylamine <=> Acetate + Aralkylamine (rxn03232, EC 3.5.1.76)